MNXR177294: RXN-8721.c

Reaction: 4-O-digalloyl-1,2,3,6-tetra-O-beta-D-galloylglucose (MNXM10230) + beta-D-glucose (MNXM1364060) = H(+) (MNXM1) + 1,2,3,4,6-pentakis-O-galloyl-beta-D-glucose (MNXM2901) + 1-O-galloyl-beta-D-glucose (MNXM726679)
Mass and charge balanced.
Compounds:
- 4-O-digalloyl-1,2,3,6-tetra-O-beta-D-galloylglucose (MNXM10230; metacycM:CPD-8952), C48H36O30, charge 0, SMILES O=C(OC[C@H]1O[C@@H](OC(=O)C2=CC(O)=C(O)C(O)=C2)[C@H](OC(=O)C2=CC(O)=C(O)C(O)=C2)[C@@H](OC(=O)C2=CC(O)=C(O)C(O)=C2)[C@@H]1OC(=O)C1=CC(O)=C(O)C(OC(=O)C2=CC(O)=C(O)C(O)=C2)=C1)C1=CC(O)=C(O)C(O)=C1
- beta-D-glucose (MNXM1364060; chebi:15903), C6H12O6, charge 0, SMILES OC[C@H]1O[C@@H](O)[C@H](O)[C@@H](O)[C@@H]1O
- H(+) (MNXM1; mnx:PROTON), H, charge 1, SMILES [H+]
- 1,2,3,4,6-pentakis-O-galloyl-beta-D-glucose (MNXM2901; chebi:145902), C41H31O26, charge -1, SMILES O=C(OC[C@H]1O[C@@H](OC(=O)C2=CC(O)=C([O-])C(O)=C2)[C@H](OC(=O)C2=CC(O)=C(O)C(O)=C2)[C@@H](OC(=O)C2=CC(O)=C(O)C(O)=C2)[C@@H]1OC(=O)C1=CC(O)=C(O)C(O)=C1)C1=CC(O)=C(O)C(O)=C1
- 1-O-galloyl-beta-D-glucose (MNXM726679; chebi:15834), C13H16O10, charge 0, SMILES O=C(O[C@@H]1O[C@H](CO)[C@@H](O)[C@H](O)[C@H]1O)C1=CC(O)=C(O)C(O)=C1
EC numbers: 2.3.1.-

The same reaction in each source database:
- ModelSEED rxn25106 (RXN-8721.c): beta-Glucogallin + Pentagalloyl-beta-D-glucose = beta-D-Glucose + 4-O-digalloyl-1,2,3,6-tetra-O-beta-D-galloylglucose
